Curated chemical-gene interactions, Comparative Toxicogenomics Database
Organism: organism not stated

Interactions in context:
- the compound binds to and results in decreased activity of OPRM1 protein (PMID 12937158, 15778877, 3720824)

Compound: beta-funaltrexamine (MeSH C024524)
